UDP-N-acetylmuramoyl-L-alanyl-D-glutamate--D-lysine ligase
Rhea reaction RHEA:25273

Enzyme classification: EC 6.3.2.37, UDP-N-acetylmuramoyl-L-alanyl-D-glutamate--D-lysine ligase
Equation: UDP-N-acetyl-alpha-D-muramoyl-L-alanyl-D-glutamate + D-lysine + ATP = N(6)-(UDP-N-acetyl-alpha-D-muramoyl-L-alanyl-gamma-D-glutamyl)-D-lysine + ADP + phosphate + H(+)
Left side:
- UDP-N-acetyl-alpha-D-muramoyl-L-alanyl-D-glutamate [UDP-N-acetyl-α-D-muramoyl-L-alanyl-D-glutamate(4−)]: CHEBI:83900; formula C28H39N5O23P2, charge -4; SMILES CC(=O)N[C@H]1[C@@H](OP(=O)([O-])OP(=O)([O-])OC[C@H]2O[C@@H](n3ccc(=O)[nH]c3=O)[C@H](O)[C@@H]2O)O[C@H](CO)[C@@H](O)[C@@H]1O[C@H](C)C(=O)N[C@@H](C)C(=O)N[C@H](CCC(=O)[O-])C(=O)[O-]
- D-lysine [D-lysinium(1+)]: CHEBI:32557; formula C6H15N2O2, charge 1; SMILES [NH3+]CCCC[C@@H]([NH3+])C(=O)[O-]
- ATP [ATP(4−)]: CHEBI:30616; formula C10H12N5O13P3, charge -4; SMILES Nc1ncnc2c1ncn2[C@@H]1O[C@H](COP(=O)([O-])OP(=O)([O-])OP(=O)([O-])[O-])[C@@H](O)[C@H]1O
Right side:
- N(6)-(UDP-N-acetyl-alpha-D-muramoyl-L-alanyl-gamma-D-glutamyl)-D-lysine [N6-(UDP-N-acetyl-α-D-muramoyl-L-alanyl-D-γ-glutamyl)-D-lysine(3−)]: CHEBI:83912; formula C34H52N7O24P2, charge -3; SMILES CC(=O)N[C@H]1[C@@H](OP(=O)([O-])OP(=O)([O-])OC[C@H]2O[C@@H](n3ccc(=O)[nH]c3=O)[C@H](O)[C@@H]2O)O[C@H](CO)[C@@H](O)[C@@H]1O[C@H](C)C(=O)N[C@@H](C)C(=O)N[C@H](CCC(=O)NCCCC[C@@H]([NH3+])C(=O)[O-])C(=O)[O-]
- ADP [ADP(3−)]: CHEBI:456216; formula C10H12N5O10P2, charge -3; SMILES Nc1ncnc2c1ncn2[C@@H]1O[C@H](COP(=O)([O-])OP(=O)([O-])[O-])[C@@H](O)[C@H]1O
- phosphate [hydrogenphosphate]: CHEBI:43474; formula HO4P, charge -2; SMILES O=P([O-])([O-])O
- H(+) [hydron]: CHEBI:15378; formula H, charge 1; SMILES [H+]
Reaction SMILES (left to right): CC(=O)N[C@H]1[C@@H](OP(=O)([O-])OP(=O)([O-])OC[C@H]2O[C@@H](N3C=CC(=O)NC3=O)[C@H](O)[C@@H]2O)O[C@H](CO)[C@@H](O)[C@@H]1O[C@H](C)C(=O)N[C@@H](C)C(=O)N[C@H](CCC(=O)[O-])C(=O)[O-].[NH3+]CCCC[C@@H]([NH3+])C(=O)[O-].NC1=NC=NC2=C1N=CN2[C@@H]1O[C@H](COP(=O)([O-])OP(=O)([O-])OP(=O)([O-])[O-])[C@@H](O)[C@H]1O>>CC(=O)N[C@H]1[C@@H](OP(=O)([O-])OP(=O)([O-])OC[C@H]2O[C@@H](N3C=CC(=O)NC3=O)[C@H](O)[C@@H]2O)O[C@H](CO)[C@@H](O)[C@@H]1O[C@H](C)C(=O)N[C@@H](C)C(=O)N[C@H](CCC(=O)NCCCC[C@@H]([NH3+])C(=O)[O-])C(=O)[O-].NC1=NC=NC2=C1N=CN2[C@@H]1O[C@H](COP(=O)([O-])OP(=O)([O-])[O-])[C@@H](O)[C@H]1O.O=P([O-])([O-])O.[H+]
Status: approved, chemically balanced.
Gene Ontology function: GO:0102195 UDP-N-acetylmuramoyl-L-alanyl-D-glutamate--D-lysine ligase activity
Cross-references: MetaCyc RXN-12042; KEGG R09596

Enzymes curated in Swiss-Prot (1 proteins, 1 organisms):
- Thermotoga maritima (strain ATCC 43589 / DSM 3109 / JCM 10099 / NBRC 100826 / MSB8): murE, UDP-N-acetylmuramoyl-L-alanyl-D-glutamate--LD-lysine ligase (Q9WY79; experimental; PMID:16595662)

Literature: PMID:16595662
